An enzyme

Reaction
* orsellinate depside + H2O = 2 orsellinate

Reactions in KEGG
* Lecanoric acid + H2O <=> 2 Orsellinate (R00054)

Substrates
* orsellinate depside; H2O

Products
* orsellinate

This enzyme is orsellinate-depside hydrolase.
EC 3.1.1.40
Class: Hydrolases > Acting on ester bonds > Carboxylic-ester hydrolases
Systematic name: orsellinate-depside hydrolase
Also called: lecanorate hydrolase

Comment
* The enzyme will only hydrolyse those substrates based on the 2,4-dihydroxy-6-methylbenzoate structure that also have a free hydroxy group ortho to the depside linkage.

History
* EC 3.1.1.40 created 1976

References
* Schultz J and Mosbach K. Studies on lichen enzymes. Purification and properties of an orsellinate depside hydrolase obtained from Lasallia pustulata. Eur J Biochem 22:153-7 (1971) PMID:5116606
